Text mining of the figure suggests these Danio rerio genes: has2, nrg2a, wwtr1, erbb2, bmp4, foxn4, tbx2b
Text mining of the figure suggests these Homo sapiens genes: HAS2, WWTR1, ERBB2, ERBB4, BMP4, FOXN4
Text mining of the figure suggests these Mus musculus genes: Has2, Wwtr1, Erbb2, Erbb4, Bmp4, Foxn4

Caption: Schematics illustrate the cellular and molecular mechanisms directing AVN and trabeculae CM formation discovered in zebrafish. (A) Endocardial Notch and neuregulin signaling are required for AVN CM formation (). Meanwhile canonical Wnt signaling is crucial for AVN CM formation by activating myocardial BMP4 and Tbx2b expression (). ECM-related factors, including HA, Nephronectin and 3-O-sulfated HSPG, limit the distribution of canonical Wnt signaling or BMP4 to confine AVN CM differentiation within the AVC (; ; ). (B) Endocardial Notch signaling and Nrg2a is activated by blood flow/contractility, which is received by Erbb2/4 receptor in the CMs to induce trabeculation (; ; ; ; ). Erbb2 signaling further activates Notch signaling in the neighboring CMs, which acts cell autonomously to inhibits Erbb2 signaling to establish the compact wall architecture necessary for trabeculation (). Erbb2 signaling also preserves the architecture of the compact wall by regulating the nuclear localization of Wwtr1, a Hippo pathway effector ().
Paper: Zebrafish Models in Therapeutic Research of Cardiac Conduction Disease. Rui Gao, et al. Front Cell Dev Biol. 2021;9:731402. PMC8371477, F2
Pathway figure: Zebrafish Models in Therapeutic Research of Cardiac Conduction Disease
